# KLF16 (KLF transcription factor 16)

Organism: Homo sapiens
Source: PhosphoSitePlus regulatory sites

Modified sites with a known effect (1):
- Y10 phosphorylation: AAVACVDyFAADVLM | function: activity, induced | process: transcription, inhibited | protein binding: SIN3A (induced) | PMID 22203677

Protein type: C2H2-type zinc finger protein; DNA-binding
UniProt: Q9BXK1
